A KEGG ortholog group

Pathways
* Spinocerebellar ataxia (map05017)

Diseases
* Mitochondrial DNA depletion syndrome (H00469)
* Progressive external ophthalmoplegia (H01118)
* Perrault syndrome (H02095)

Functional classification
* KEGG Orthology (KO) > Brite Hierarchies > Protein families: genetic information processing > Mitochondrial biogenesis
* Enzymes > 5. Isomerases > 5.6  Isomerases altering macromolecular conformation > 5.6.2  Enzymes altering nucleic acid conformation > 5.6.2.3  DNA 5'-3' helicase
* Mitochondrial biogenesis > Mitochondrial DNA transcription, translation, and replication factors > Mitochondrial DNA replication factors > Mitochondrial DNA maintenance factors

This ortholog is twinkle mtDNA helicase.
KEGG ortholog K17680
Symbol: TWNK, PEO1
EC: 5.6.2.3

Genes in model organisms
* Homo sapiens (human): TWNK
* Mus musculus (house mouse): Twnk
* Drosophila melanogaster (fruit fly): mtDNA-helicase
* Caenorhabditis elegans (nematode): twnk-1
* Arabidopsis thaliana (thale cress): AT1G30680
* Rattus norvegicus (rat): Twnk
* Danio rerio (zebrafish): twnk
* Oryza sativa japonica (Japanese rice): 4341808

Cross-references
* GO: 0043139

References
* Korhonen JA et al. TWINKLE Has 5' -> 3' DNA helicase activity and is specifically stimulated by mitochondrial single-stranded DNA-binding protein. J Biol Chem 278:48627-32 (2003) doi:10.1074/jbc.M306981200
* Spelbrink JN et al. Human mitochondrial DNA deletions associated with mutations in the gene encoding Twinkle, a phage T7 gene 4-like protein localized in mitochondria. Nat Genet 28:223-31 (2001) doi:10.1038/90058
